# dTTP diphosphohydrolase
KEGG reaction R11323

Equation
dTTP + H2O <=> dTMP + Diphosphate

Compounds
- H2O (C00001, H2O)
- Diphosphate (C00013, H4P2O7)
- dTMP (C00364, C10H15N2O8P)
- dTTP (C00459, C10H17N2O14P3)

Substrate-product pairs
- dTMP / dTTP (RC00002)

Pathways
- Pyrimidine metabolism (map00240)
- Metabolic pathways (map01100)
- Nucleotide metabolism (map01232)

Enzymes
- 3.6.1.20 5'-acylphosphoadenosine hydrolase (EC 3.6.1.9)
- (EC 3.6.1.-)

Orthologs
- ectonucleotide pyrophosphatase/phosphodiesterase family member 1/3 (ENPP1_3, CD203, K01513): human ENPP1, ENPP3; Arabidopsis AT4G29680
- nucleoside triphosphate diphosphatase (mazG, K04765): E. coli mazG
- nucleoside triphosphate pyrophosphatase (yhdE, K06287): budding yeast YOR111W; E. coli yhdE
- putative bifunctional nucleoside triphosphate pyrophosphatase / methyltransferase (ASMTL, K25435): human ASMTL
